HLA-DPA1 (major histocompatibility complex, class II, DP alpha 1)
Signalling relations curated in SPIKE. Organism: Homo sapiens.

Interacts with: CD4 (IP) [PMID 16189514]; HLA-DPB1 (IP) [PMID 16189514]; CD74 (IP) [PMID 16242130]